Organism: Homo sapiens
Source: UniProt family, family

Members (14):
1. HLA-DMA, HLA-DMB, HLA-DOA, HLA-DOB, HLA-DPA1, HLA-DPB1, HLA-DQA1, HLA-DQA2, HLA-DQB1, HLA-DQB2, HLA-DRA, HLA-DRB3, HLA-DRB4, HLA-DRB5

Category: MHC class II